PRLH (Homo sapiens): relations recorded in Comparative Toxicogenomics Database
Pathway Commons computed the links between genes from records about chemicals. Many just mean that two genes share a chemical or a treatment in the cited papers.

PRLH is affected by CGP 52608 [PMID 28238834]; Resveratrol [PMID 23557933]; aflatoxin B1 [PMID 20106945]; cyclosporin A [PMID 20106945].
PRLH is in a complex with RORA.